# Ptafr, platelet-activating factor receptor (Rattus norvegicus)

Lipid-related gene in the LIPID MAPS Proteome Database (LMP012664). Gene ID 58949. UniProt P46002.

Alternate names: platelet-activating factor receptor; PAFr; PAF-R;
Map Location: 5q36
Summary: acts as a receptor to mediate the biological effects of platelet-activating factor [RGD, Feb 2006]
Function: Receptor for platelet activating factor, a chemotactic phospholipid mediator that possesses potent inflammatory, smooth- muscle contractile and hypotensive activity. Seems to mediate its action via a G protein that activates a phosphatidylinositol- calcium second messenger system.
Similarity: Belongs to the G-protein coupled receptor 1 family
Subcellular Location: Cell membrane; Multi-pass membrane protein.
Subunit: Interacts with ARRB1
Tissue Specificity: Present in almost all organs including spleen, small intestine, kidney, lung, liver and brain.
KEGG pathways: Calcium signaling pathway; Neuroactive ligand-receptor interaction; Staphylococcus aureus infection
Reactome pathways: Class A/1 (Rhodopsin-like receptors); Cytokine Signaling in Immune system; G alpha (q) signalling events; Gastrin-CREB signalling pathway via PKC and MAPK; GPCR downstream signaling; GPCR ligand binding; Immune System; Interferon gamma signaling; Interferon Signaling; Signaling by GPCR; Signal Transduction
GO function: lipopolysaccharide binding (IEA); lipopolysaccharide receptor activity (IEA); phospholipid binding (IEA); platelet activating factor receptor activity (IEA)
GO process: chemotaxis (IEA); cytokine production (IEA); inflammatory response (IEA); inositol trisphosphate biosynthetic process (IEA); phosphatidylinositol-mediated signaling (IEA)
GO component: integral component of membrane (IEA); plasma membrane (IEA)
Domains: G protein-coupled receptor, rhodopsin-like; GPCR, rhodopsin-like, 7TM; Platelet-activating factor receptor